MNXR169678: reaction in the MetaNetX namespace

Reaction: (9Z)-octadecenoyl-CoA + serotonin = N-(9Z-octadecenoyl)-serotonin + H(+) + CoA
Mass and charge balanced.
Compounds:
- (9Z)-octadecenoyl-CoA (MNXM1364155; chebi:57387), C39H64N7O17P3S, charge -4, SMILES CCCCCCCC/C=C\CCCCCCCC(=O)SCCNC(=O)CCNC(=O)[C@H](O)C(C)(C)COP(=O)([O-])OP(=O)([O-])OC[C@H]1O[C@@H](N2C=NC3=C2N=CN=C3N)[C@H](O)[C@@H]1OP(=O)([O-])[O-]
- serotonin (MNXM357; chebi:350546), C10H13N2O, charge 1, SMILES [NH3+]CCC1=CNC2=C1C=C(O)C=C2
- N-(9Z-octadecenoyl)-serotonin (MNXM163458; chebi:134064), C28H44N2O2, charge 0, SMILES CCCCCCCC/C=C\CCCCCCCC(=O)NCCC1=CNC2=C1C=C(O)C=C2
- H(+) (MNXM1; mnx:PROTON), H, charge 1, SMILES [H+]
- CoA (MNXM727276; chebi:57287), C21H32N7O16P3S, charge -4, SMILES CC(C)(COP(=O)([O-])OP(=O)([O-])OC[C@H]1O[C@@H](N2C=NC3=C2N=CN=C3N)[C@H](O)[C@@H]1OP(=O)([O-])[O-])[C@@H](O)C(=O)NCCC(=O)NCCS

The same reaction in each source database:
- Rhea 51392: serotonin + (9Z)-octadecenoyl-CoA = N-(9Z-octadecenoyl)-serotonin + CoA + H(+)
